Text mining of the figure suggests these Homo sapiens genes: SH2B2

Caption: The pathway of cysteine biosynthesis in bacteria and its regulation (adapted from , ). Black thick lines connect proteins that can form bi-enzymatic complexes. The abbreviations used are: OAS, O-acetylserine; NAS, N-acetylserine; CysB, regulatory protein controlling the transcription of the cysteine regulon (; ); APS; adenosine 5′-phosphosulfate; PAPS, 3′-phosphoadenosine 5′-phosphosulfate. OAS converts spontaneously to NAS at neutral pH ().
Paper: Interaction of serine acetyltransferase with O-acetylserine sulfhydrylase active site: Evidence from fluorescence spectroscopy. Barbara Campanini, et al. Protein Sci. 2005 Aug;14(8):2115-2124. PMC2279323, Scheme 1
Pathway figure: The pathway of cysteine biosynthesis in bacteria and its regulation (adapted from , )
